Chromatin and the genome integrity network
Chromatin and the genome integrity network. Manolis Papamichos-Chronakis, et al. Nat Rev Genet. ;14(1):62-75. PMC3731064, F1

DNA damage (shown by the lightning bolt) can create double-strand breaks (DSBs) that are repaired by the appropriate pathway, depending on the cell cycle phase. DNA DSBs in G1 phase are preferably repaired by non-homologous end joining (NHEJ), whereas DSBs in S phase or in G2 phase are mainly repaired by homologous recombination. During S phase, replication forks that encounter DNA damage or that undergo other types of replication stress may induce DNA DSBs and/or lead to the formation of aberrant chromatin structures between chromosomes. If they are not resolved, these aberrant structures, which are derived from replication defects or incomplete homologous recombination, can lead to chromosome segregation failure in mitosis or to chromosomal breakage during cytokinesis. To ensure that the most appropriate response is activated, crosstalk between the genome stability pathways is essential. In addition, the genome stability network successfully connects the repair process with other pathways that regulate cell homeostasis. Chromatin has a major role in the different genome stability pathways (as depicted by the nucleosomes in boxes).
